MNXR107332: R02141

Reaction: xanthine (MNXM174) + H2O (WATER) = 5-ureidoimidazole-4-carboxylic acid (MNXM4401)
Mass and charge balanced.
EC numbers: 3.5.2.-

The same reaction in each source database:
- KEGG R02141: Xanthine + H2O <=> 5-Ureido-4-imidazole carboxylate
- MetaCyc R127-RXN: xanthine + H2O => H+ + 5-ureidoimidazole-4-carboxylate
- ModelSEED rxn01543 (R02141): H2O + XAN = H+ + 5-Ureido-4-imidazole carboxylate
